# ATF6B
Organism: Homo sapiens

Complexes listed under this subunit:
- bZIP transcription factor complex, ATF6-ATF6B: ATF6, ATF6B [ComplexPortal; PMID 32046286, 14755292, 23661758, 28186491]
- bZIP transcription factor complex, ATF6B-ATF6B: ATF6B x2 [ComplexPortal, hu.MAP2; PMID 32046286, 14755292, 23661758, 28186491]
- bZIP transcription factor complex, ATF6B-XBP1: XBP1, ATF6B [ComplexPortal; PMID 17765680, 23661758, 14755292, 28186491, 32046286]
- bZIP transcription factor complex, ATF6B-CREBZF: ATF6B, CREBZF [ComplexPortal; PMID 23661758, 14755292, 28186491, 32046286, 24155933]